L-arabinose degradation III (MetaCyc pathway; reactions matched in BKMS-react)

1. L-arabinose + NAD+ = L-arabinono-1,4-lactone + NADH + H+
   enzyme: D-arabinose 1-dehydrogenase (NAD+) (EC 1.1.1.116) [Saccharomyces cerevisiae S288C ARA2]; D-xylose 1-dehydrogenase (EC 1.1.1.175); L-arabinose 1-dehydrogenase [NAD(P)+] (EC 1.1.1.376); L-arabinose 1-dehydrogenase (EC 1.1.1.46); D-galactose 1-dehydrogenase (EC 1.1.1.48)
   note: natural substrates
   ids: KEGG R01757; MetaCyc L-ARABINOSE-1-DEHYDROGENASE-RXN,RXN-8774_WOP; SABIO-RK 1856; BRENDA BR29309,BR51098_WOP
2. alpha-L-arabinopyranose + NADP+ = L-arabinono-1,4-lactone + NADPH + H+
   enzyme: galactose 1-dehydrogenase (NADP+) (EC 1.1.1.120) [Homo sapiens DHDH; Mus musculus Dhdh]; D-xylose 1-dehydrogenase (NADP+, D-xylono-1,5-lactone-forming) (EC 1.1.1.179) [Homo sapiens DHDH; Mus musculus Dhdh]; L-arabinose 1-dehydrogenase [NAD(P)+] (EC 1.1.1.376); L-arabinose 1-dehydrogenase (EC 1.1.1.46)
   note: natural substrates
   ids: MetaCyc RXN-21507,RXN-8774; SABIO-RK 14861; BRENDA BR51098,BS187097,BS187101
3. 2-oxoglutaric semialdehyde + NAD+ + H2O = 2-oxoglutarate + NADH
   enzyme:  (EC 1.2.1); succinate-semialdehyde dehydrogenase [NAD(P)+] (EC 1.2.1.16) [Saccharomyces cerevisiae S288C UGA2; Escherichia coli K-12 sad]; glutarate-semialdehyde dehydrogenase (EC 1.2.1.20); succinate-semialdehyde dehydrogenase (NAD+) (EC 1.2.1.24) [Homo sapiens ALDH2, ALDH5A1; Mus musculus Aldh2, Aldh5a1; Escherichia coli K-12 puuC; Arabidopsis thaliana ALDH5F1]; 2,5-dioxovalerate dehydrogenase (EC 1.2.1.26) [Bacillus subtilis subsp. subtilis str. 168 gucD]; aldehyde dehydrogenase (NAD+) (EC 1.2.1.3) [Homo sapiens ALDH1A1, ALDH1B1, ALDH3A2, ALDH3B2, ALDH7A1, ALDH9A1, ALDH2; Mus musculus Aldh1a1, Aldh1a7, Aldh1b1, Aldh3a2, Aldh3b2, Aldh3b3, Aldh7a1, Aldh9a1, Aldh2; Saccharomyces cerevisiae S288C ALD2, ALD3, HFD1; Arabidopsis thaliana ALDH22A1, ALDH2B4, ALDH2B7, ALDH2C4, ALDH3F1, ALDH3H1, ALDH3I1, ALDH7B4; Bacillus subtilis subsp. subtilis str. 168 ywdH, aldX, dhaS, aldY]
   note: natural substrates
   ids: MetaCyc RXN-8775_WOP; SABIO-RK 13440; BRENDA BS189152
4. L-arabinofuranose = L-arabinopyranose
   enzyme: no enzyme assigned
   note: natural substrates
   ids: MetaCyc RXN-14809
5. L-arabinono-1,4-lactone + H2O = L-arabinonate
   enzyme: L-arabinonolactonase (EC 3.1.1.15); xylono-1,4-lactonase (EC 3.1.1.68)
   note: natural substrates
   ids: KEGG R02526; MetaCyc L-ARABINONOLACTONASE-RXN; BRENDA BR10646
6. L-Arabinonate = 2-dehydro-3-deoxy-L-arabinonate + H2O
   enzyme: L-Arabinonate dehydratase (EC 4.2.1.25); D-fuconate dehydratase (EC 4.2.1.67); L-fuconate dehydratase (EC 4.2.1.68) [Homo sapiens ENOSF1]
   note: natural substrates
   ids: KEGG R02522; MetaCyc L-ARABINONATE-DEHYDRATASE-RXN; BRENDA BR407
7. 2-dehydro-3-deoxy-L-arabinonate = 2,5-dioxopentanoate + H2O
   enzyme: 2-dehydro-3-deoxy-L-arabinonate dehydratase (EC 4.2.1.43)
   note: natural substrates
   ids: KEGG R02278; MetaCyc 4.2.1.43-RXN; BRENDA BR3395
8. 2,5-dioxopentanoate + NADP+ + H2O = 2-oxoglutarate + NADPH + H+
   enzyme: succinate-semialdehyde dehydrogenase [NAD(P)+] (EC 1.2.1.16) [Saccharomyces cerevisiae S288C UGA2; Escherichia coli K-12 sad]; succinate-semialdehyde dehydrogenase (NAD+) (EC 1.2.1.24) [Homo sapiens ALDH2, ALDH5A1; Mus musculus Aldh2, Aldh5a1; Escherichia coli K-12 puuC; Arabidopsis thaliana ALDH5F1]; 2,5-dioxovalerate dehydrogenase (EC 1.2.1.26) [Bacillus subtilis subsp. subtilis str. 168 gucD]; aldehyde dehydrogenase (NAD+) (EC 1.2.1.3) [Homo sapiens ALDH1A1, ALDH1B1, ALDH3A2, ALDH3B2, ALDH7A1, ALDH9A1, ALDH2; Mus musculus Aldh1a1, Aldh1a7, Aldh1b1, Aldh3a2, Aldh3b2, Aldh3b3, Aldh7a1, Aldh9a1, Aldh2; Saccharomyces cerevisiae S288C ALD2, ALD3, HFD1; Arabidopsis thaliana ALDH22A1, ALDH2B4, ALDH2B7, ALDH2C4, ALDH3F1, ALDH3H1, ALDH3I1, ALDH7B4; Bacillus subtilis subsp. subtilis str. 168 ywdH, aldX, dhaS, aldY]
   note: natural substrates
   ids: KEGG R00264; MetaCyc 25-DIOXOVALERATE-DEHYDROGENASE-RXN,RXN-8775; SABIO-RK 769; BRENDA BR29396
Gene names in square brackets are Swiss-Prot proteins with that EC number.